Organism: Arabidopsis thaliana
Source: PlantGSEA

Genes (18):
- KNAT1 (homeobox knotted-like protein)
- CAB2 (chlorophyll A/B-binding protein 2)
- SK9 (SKP1-like 9)
- SKP1 (S phase kinase-associated protein 1)
- RBCS1A (ribulose bisphosphate carboxylase small chain 1A)
- HB-3
- RBCS3B (Ribulose bisphosphate carboxylase (small chain) family protein)
- LHCB2.3 (photosystem II light harvesting complex protein 2.3)
- LHCB5 (light harvesting complex of photosystem II 5)
- Lhca6 (PSI type II chlorophyll a/b-binding protein (Lhca2*1))
- LHCB4.2 (light harvesting complex photosystem II)
- RBCS2B (Ribulose bisphosphate carboxylase (small chain) family protein)
- AT5G42190 (E3 ubiquitin ligase SCF complex subunit SKP1/ASK1 family protein)
- RBCS1B (Ribulose bisphosphate carboxylase (small chain) family protein)
- LHCB2.1 (photosystem II light harvesting complex protein 2.1)
- LHCA1 (chlorophyll a-b binding protein 6)
- AT1G76570 (Chlorophyll A-B binding family protein)
- LHCB4.3 (light harvesting complex photosystem II)

Gene set: SHOOT_AXIS_CORTEX
PO:0000223 shoot axis cortex
Collection: other
